Organism: Homo sapiens
Source: scConnect, family

Members (6):
- ABHD12, ABHD2, ABHD6, DAGLA, DAGLB, MGLL

Category: 2-Acylglycerol ester turnover